MNXR183732: [pyruvate dehydrogenase (acetyl-transferring)] kinase

Reaction: H(+) (MNXM1) + ATP (MNXM3) + Myosin light chain (MNXM96087) = ADP (MNXM40333) + [Pyruvate kinase] phosphate (MNXM93070)
Mass and charge balanced.
EC numbers: 2.7.11.2 ([pyruvate dehydrogenase (acetyl-transferring)] kinase); 2.7.11.27 (Transferred entry: 2.7.11.31)

The same reaction in each source database:
- ModelSEED rxn40899: ATP + Myosin light chain = ADP + H+ + [Pyruvate kinase] phosphate
